A biochemical reaction

[Equation]
(R)-Lactate + Acceptor <=> Pyruvate + Reduced acceptor

[Compounds]
* Pyruvate (C00022, C3H4O3)
* Acceptor (C00028)
* Reduced acceptor (C00030)
* (R)-Lactate (C00256, C3H6O3)

[Substrate-product pairs]
* Pyruvate / (R)-Lactate (RC00044)

[Pathways]
* Pyruvate metabolism (map00620)
* Metabolic pathways (map01100)

This reaction is (R)-2-hydroxy-acid:acceptor 2-oxidoreductase.
KEGG reaction R00297

[Enzymes]
* D-lactate dehydrogenase (acceptor) (EC 1.1.99.6)

[Orthologs]
* D-lactate dehydrogenase (dld, K18930)
* D-lactate dehydrogenase (acceptor) (dld, K21836)

[Cross-references]
* RHEA: 15092
